Pathway: IMP biosynthesis via de novo pathway
Organism: Streptococcus pyogenes serotype M2 (strain MGAS10270)

Class: Purine metabolism

Sub-pathway: 5-amino-1-(5-phospho-D-ribosyl)imidazole from N(2)-formyl-N(1)-(5-phospho-D-ribosyl)glycinamide
Step 2 of 2: Phosphoribosylformylglycinamidine cyclo-ligase, gene purM (MGAS10270_Spy0026), UniProt Q1JJ82, EC 6.3.3.1
  2-formamido-N(1)-(5-O-phospho-beta-D-ribosyl)acetamidine + ATP = 5-amino-1-(5-phospho-beta-D-ribosyl)imidazole + ADP + phosphate + H(+) [RHEA:23032]
  Location: Cytoplasm
  Evidence for the pathway: by sequence model

Sub-pathway: 5-formamido-1-(5-phospho-D-ribosyl)imidazole-4-carboxamide from 5-amino-1-(5-phospho-D-ribosyl)imidazole-4-carboxamide (10-formyl THF route)
Step 1 of 1: Bifunctional purine biosynthesis protein PurH, gene purH (MGAS10270_Spy0028), UniProt Q1JJ80, EC 2.1.2.3, 3.5.4.10
  (6R)-10-formyltetrahydrofolate + 5-amino-1-(5-phospho-beta-D-ribosyl)imidazole-4-carboxamide = 5-formamido-1-(5-phospho-D-ribosyl)imidazole-4-carboxamide + (6S)-5,6,7,8-tetrahydrofolate [RHEA:22192]
  IMP + H2O = 5-formamido-1-(5-phospho-D-ribosyl)imidazole-4-carboxamide [RHEA:18445]
  Evidence for the pathway: by sequence model

Sub-pathway: IMP from 5-formamido-1-(5-phospho-D-ribosyl)imidazole-4-carboxamide
Step 1 of 1: Bifunctional purine biosynthesis protein PurH, gene purH (MGAS10270_Spy0028), UniProt Q1JJ80, EC 2.1.2.3, 3.5.4.10
  (6R)-10-formyltetrahydrofolate + 5-amino-1-(5-phospho-beta-D-ribosyl)imidazole-4-carboxamide = 5-formamido-1-(5-phospho-D-ribosyl)imidazole-4-carboxamide + (6S)-5,6,7,8-tetrahydrofolate [RHEA:22192]
  IMP + H2O = 5-formamido-1-(5-phospho-D-ribosyl)imidazole-4-carboxamide [RHEA:18445]
  Evidence for the pathway: by sequence model
